MNXR201059: reaction in the MetaNetX namespace

Reaction: reduced [NADPH--hemoprotein reductase] (MNXM1090405) + O2 (MNXM735438) + N-(8'-oxogeranyl)-L-glutamate (MNXM819557) = oxidized [NADPH--hemoprotein reductase] (MNXM1090406) + N-(7'-carboxy-7'-demethylgeranyl)-L-glutamate (MNXM819528) + H2O (WATER)
Not balanced or not checked.
Compounds:
- reduced [NADPH--hemoprotein reductase] (MNXM1090405; rheaG:11964)
- O2 (MNXM735438; chebi:15379), O2, charge 0, SMILES O=O
- N-(8'-oxogeranyl)-L-glutamate (MNXM819557; chebi:176972), C15H22NO5, charge -1, SMILES C/C(C=O)=C\CC/C(C)=C/C[NH2+][C@@H](CCC(=O)[O-])C(=O)[O-]
- oxidized [NADPH--hemoprotein reductase] (MNXM1090406; rheaG:11965)
- N-(7'-carboxy-7'-demethylgeranyl)-L-glutamate (MNXM819528; chebi:172366), C15H21NO6, charge -2, SMILES C/C(=C\C[NH2+][C@@H](CCC(=O)[O-])C(=O)[O-])CC/C=C(\C)C(=O)[O-]
- H2O (WATER; mnx:WATER), H2O, charge 0, SMILES [H]O[H]

The same reaction in each source database:
- Rhea 68168: N-(8'-oxogeranyl)-L-glutamate + reduced [NADPH--hemoprotein reductase] + O2 = N-(7'-carboxy-7'-demethylgeranyl)-L-glutamate + oxidized [NADPH--hemoprotein reductase] + H2O + 2 H(+)
